Curated chemical-gene interactions, Comparative Toxicogenomics Database
Organism: Rattus norvegicus

Interactions in context:
- [the compound co-treated with Phenoxybenzamine] inhibits the reaction [Norepinephrine results in increased activity of ADRA1A protein] (PMID 10416824)
- the compound inhibits the reaction [Norepinephrine results in increased activity of ADRA1A protein] (PMID 10416824)
- the compound binds to and results in decreased activity of ADRA1B protein (PMID 18480251)
- the compound inhibits the reaction [ADRA1B protein results in increased susceptibility to Phenylephrine] (PMID 18480251)
- the compound inhibits the reaction [BMY 7378 results in decreased activity of ADRA1D protein] (PMID 15951348)

Compound: chlorethylclonidine (MeSH C051731)
